Organism: Escherichia coli K-12 MG1655
Source: RegulonDB 14.5 (part 1 of 2)
Regulator type: transcription factor
Targets: 237 genes (49 activated, 187 repressed, 1 both)
Site symmetry: inverted-repeat
Sequences: binding site in capitals, flanks in lower case

Regulated transcription units and genes:
- ftnA (promoter ftnAp, sigma70): ftnA, ferritin iron storage protein
    repressor, site ctttctctaaATATTTTAATcagcgagggg at -131.5 from the transcription start; strong evidence (binding of purified proteins; gene expression analysis; chip-seq evidence used in manual assertion). PMID 20015147, 21097887
    repressor, site aggggatcttCGCTGATTAAAGAAATAGCGgtaatgcgtt at -101.5 from the transcription start; strong evidence (binding of purified proteins; gene expression analysis; chip-seq evidence used in manual assertion). PMID 20015147, 21097887
    repressor, site aagaaatagcGGTAATGCGTTTTATTCCCattcgtattt at -83.0 from the transcription start; strong evidence (binding of purified proteins; gene expression analysis; chip-seq evidence used in manual assertion). PMID 20015147, 21097887
    repressor, site ttttattcccATTCGTATTTTTAATAATTGAAGTTTATATTTTACcttttgcaaa at -56.0 from the transcription start; strong evidence (binding of purified proteins; gene expression analysis; chip-seq evidence used in manual assertion; high-throughput dna affinity purification (dap) sequencing). PMID 20015147, 21097887, 34824476
    repressor, site tattttacctTTTGCAAATAATAAAATAACAAATTATAGTGAcgccacagca at -20.5 from the transcription start; strong evidence (binding of purified proteins; gene expression analysis; chip-seq evidence used in manual assertion). PMID 20015147, 21097887
    repressor, site acgccacagcAACAAATATAACCTTTGTGGagcactatca at 15.5 from the transcription start; strong evidence (binding of purified proteins; gene expression analysis; chip-seq evidence used in manual assertion). PMID 20015147, 21097887
- casABCDE12 (promoter casAp, sigma70): casA, type I-E CRISPR system Cascade subunit CasA; casB, type I-E CRISPR system Cascade subunit CasB; casC, type I-E CRISPR system Cascade subunit CasC; casD, type I-E CRISPR system Cascade subunit CasD; casE, pre-CRISPR RNA endonuclease; cas1, multifunctional nuclease Cas1; cas2, CRISPR-associated endoribonuclease Cas2
    repressor, site aagtttctttAATAATAAAACGAATaacttgcaga at -46.0 from the transcription start; confirmed evidence (binding of purified proteins; site mutation; gene expression analysis; chip-seq evidence used in manual assertion). PMID 20132443, 20659289, 23392250, 31941083, 32385085, 21097887
- yciGFE (promoter yciGp, sigma38): yciG, stress-induced bacterial acidophilic repeat motifs-containing protein YciG; yciF, DUF892 domain-containing protein YciF; yciE, DUF892 domain-containing protein YciE
    repressor, site tgttcctcaaAATATATTTTccctctatct at -65.5 from the transcription start; confirmed evidence (a person inferred or reviewed a computer inference of sequence function based on similarity to a consensus sequence.; binding of purified proteins; gene expression analysis; chip-seq evidence used in manual assertion; high-throughput dna affinity purification (dap) sequencing). PMID 20713450, 8455549, 21097887, 34824476
    repressor, site ggtaattgttAATATATCCAgaatgttcct at -88.5 from the transcription start; confirmed evidence (a person inferred or reviewed a computer inference of sequence function based on similarity to a consensus sequence.; binding of purified proteins; gene expression analysis; chip-seq evidence used in manual assertion; high-throughput dna affinity purification (dap) sequencing). PMID 20713450, 8455549, 21097887, 34824476
- slp-dctR (promoter slpp, sigma70): slp, starvation lipoprotein; dctR, putative DNA-binding transcriptional regulator DctR
    repressor; strong evidence (binding of purified proteins; chip-seq evidence used in manual assertion; gene expression analysis; high-throughput expression microarray evidence). PMID 21034467, 21097887, 33654727
- rcsDB (promoter rcsDp, sigma70): rcsD, RcsD phosphotransferase; rcsB, DNA-binding transcriptional activator RcsB
    repressor; strong evidence (binding of purified proteins). PMID 21034467
- cadC (promoter cadCp, sigma70): cadC, DNA-binding transcriptional activator CadC
    repressor; strong evidence (binding of purified proteins; gene expression analysis). PMID 21034467, 33654727
- ydeP (promoter ydePp, sigma70): ydeP, putative oxidoreductase YdeP
    repressor; strong evidence (binding of purified proteins). PMID 21034467
- gadEF-mdtEF (promoter gadEp2, sigma38): gadE, DNA-binding transcriptional activator GadE; gadF, small regulatory RNA GadF; mdtE, multidrug efflux pump membrane fusion protein MdtE; mdtF, multidrug efflux pump RND permease MdtF
    repressor; strong evidence (binding of purified proteins). PMID 21034467
- ydeO (promoter ydeOp, sigma32): ydeO, DNA-binding transcriptional dual regulator YdeO
    repressor; strong evidence (binding of purified proteins). PMID 21034467
- adiY (promoter adiYp): adiY, DNA-binding transcriptional activator AdiY
    repressor; strong evidence (binding of purified proteins). PMID 21034467
- yhiM (promoter yhiMp, sigma38): yhiM, inner membrane protein YhiM
    repressor; strong evidence (binding of purified proteins). PMID 21034467
- gadW (promoter gadWp2): gadW, DNA-binding transcriptional dual regulator GadW
    repressor; strong evidence (binding of purified proteins; gene expression analysis). PMID 21034467, 33654727
- hdfR (promoter hdfRp, sigma38): hdfR, DNA-binding transcriptional dual regulator HdfR
    repressor; strong evidence (binding of purified proteins). PMID 21034467
- evgLAS (promoter evgLp2, sigma70): evgL, protein EvgL; evgA, DNA-binding transcriptional activator EvgA; evgS, sensor histidine kinase EvgS
    repressor; strong evidence (binding of purified proteins). PMID 21034467
- evgLAS (promoter evgLp1, sigma38): evgL, protein EvgL; evgA, DNA-binding transcriptional activator EvgA; evgS, sensor histidine kinase EvgS
    repressor; strong evidence (binding of purified proteins). PMID 21034467
- ade (promoter adep, sigma70): adeD, adenine deaminase
    repressor; weak evidence (gene expression analysis). PMID 12077137
- lrp (promoter lrpp, sigma70): lrp, DNA-binding transcriptional dual regulator Lrp
    repressor; strong evidence (binding of purified proteins; gene expression analysis). PMID 7603430
- leuO (promoter leuOp2): leuO, DNA-binding transcriptional dual regulator LeuO
    repressor, site aaattaattaTTAAATAAGCACATTtaatccattt at -212.0 from the transcription start; confirmed evidence (binding of purified proteins; a person inferred or reviewed a computer inference of sequence function based on similarity to a consensus sequence.; gene expression analysis; chip-seq evidence used in manual assertion). PMID 22295907, 21097887, 15582999
- nrdAB-yfaE (promoter nrdAp, sigma70): nrdA, ribonucleoside-diphosphate reductase 1 subunit α; nrdB, ribonucleoside-diphosphate reductase 1 subunit β; yfaE, ferredoxin-like diferric-tyrosyl radical cofactor maintenance protein YfaE
    repressor, site gtgcgtcataATTCAAGTTAATAACcttcagggat at -439.0 from the transcription start; confirmed evidence (binding of purified proteins; site mutation; gene expression analysis; chip-seq evidence used in manual assertion). PMID 23873909, 21097887
    repressor, site ccttcagggaTATCAGTTATATTTAaactaaatta at -415.0 from the transcription start; confirmed evidence (a person inferred or reviewed a computer inference of sequence function based on similarity to a consensus sequence.; binding of purified proteins; site mutation; gene expression analysis; chip-seq evidence used in manual assertion). PMID 23873909, 21097887
- nrdDG (promoter nrdDp, sigma70): nrdD, anaerobic ribonucleoside-triphosphate reductase; nrdG, anaerobic ribonucleoside-triphosphate reductase activating protein
    repressor; strong evidence (binding of purified proteins; gene expression analysis). PMID 23873909
- ssrS-ygfA (promoter ssrSp2, sigma70): ssrS, 6S RNA; fau, 5-formyltetrahydrofolate cyclo-ligase
    repressor; strong evidence (binding of purified proteins; gene expression analysis). PMID 18177266
- ssrS-ygfA (promoter ssrSp1, sigma70): ssrS, 6S RNA; fau, 5-formyltetrahydrofolate cyclo-ligase
    repressor; strong evidence (binding of purified proteins; gene expression analysis). PMID 18177266
- cspA (promoter cspAp1, sigma70): cspA, cold shock protein CspA
    repressor, site aagccaacccGGCATTAAGTaagcagttga at -143.5 from the transcription start; strong evidence (automated inference based on similarity to consensus sequences; binding of purified proteins; gene expression analysis). PMID 27252944, 17881364
    repressor, site acttttatccACTTTATTGCtgtttacggt at -105.5 from the transcription start; strong evidence (automated inference based on similarity to consensus sequences; binding of purified proteins; gene expression analysis). PMID 27252944, 17881364
    repressor, site cgttttccaaCCGATTAATCATAAATAtgaaaaataa at -58.0 from the transcription start; strong evidence (automated inference based on similarity to consensus sequences; binding of purified proteins; gene expression analysis). PMID 27252944
    repressor, site ccaatgcgtgGCTTAATGCAcatcaacggt at -9.5 from the transcription start; confirmed evidence (automated inference based on similarity to consensus sequences; binding of purified proteins; gene expression analysis; chip-seq evidence used in manual assertion). PMID 27252944, 21097887, 17881364
    repressor, site gacgtacagaCCATTAAAGCagtgtagtaa at 23.5 from the transcription start; confirmed evidence (automated inference based on similarity to consensus sequences; binding of purified proteins; gene expression analysis; chip-seq evidence used in manual assertion). PMID 27252944, 21097887, 17881364
- mdtUJI (promoter mdtJp, sigma70): mdtU, protein MdtU; mdtJ, multidrug/spermidine efflux pump membrane subunit MdtJ; mdtI, multidrug/spermidine efflux pump membrane subunit MdtI
    repressor, site ttcttaagctATGATACAAAtcaggcgtgt at -10.5 from the transcription start; confirmed evidence (automated inference based on similarity to consensus sequences; binding of purified proteins; gene expression analysis; chip-seq evidence used in manual assertion). PMID 26313003, 21097887
    repressor, site ggtttcgctgAATTAAGCGAaaattaaaat at 240.5 from the transcription start; confirmed evidence (automated inference based on similarity to consensus sequences; binding of purified proteins; gene expression analysis; chip-seq evidence used in manual assertion). PMID 26313003, 21097887
    repressor, site ggacaatgtaTATTTATTGGattttattag at 288.5 from the transcription start; confirmed evidence (automated inference based on similarity to consensus sequences; binding of purified proteins; gene expression analysis; chip-seq evidence used in manual assertion). PMID 26313003, 21097887
- csgDEFG (promoter csgDp1, sigma70): csgD, DNA-binding transcriptional dual regulator CsgD; csgE, curli assembly component CsgE; csgF, curli assembly component CsgF; csgG, curli secretion channel
    repressor; strong evidence (binding of purified proteins; gene expression analysis). PMID 20466769
- malEFGH (promoter malEp, sigma70): malE, maltose ABC transporter periplasmic binding protein; malF, maltose ABC transporter membrane subunit MalF; malG, maltose ABC transporter membrane subunit MalG; malH, small regulatory RNA MalH
    activator; weak evidence (gene expression analysis). PMID 32385085
- micF (promoter micFp2, sigma38): micF, small regulatory RNA MicF
    repressor; weak evidence (gene expression analysis). PMID 11029695, 11601842
- ssrS (promoter ssrSp, sigma38): ssrS, 6S RNA
    repressor; strong evidence (binding of purified proteins; gene expression analysis). PMID 18177266
- galETK (promoter galEp, sigma38): galE, UDP-glucose 4-epimerase; galT, galactose-1-phosphate uridylyltransferase; galK, galactokinase
    repressor, site gttatgctatGGTTATTTCATACCAtaagcctaat at -2.0 from the transcription start; strong evidence (binding of purified proteins). PMID 2160266
    repressor, site cacttttcgcATCTTTGTTATGCTAtggttatttc at -18.0 from the transcription start; strong evidence (binding of purified proteins). PMID 2160266
    repressor, site ctaatttattCCATGTCACACTTTTcgcatctttg at -36.0 from the transcription start; strong evidence (binding of purified proteins). PMID 2160266
    repressor, site aaacgattccACTAATTTATTCCATgtcacacttt at -47.0 from the transcription start; strong evidence (binding of purified proteins). PMID 2160266
- csiE (promoter csiEp2, sigma38): csiE, stationary phase-inducible protein CsiE
    activator; weak evidence (gene expression analysis). PMID 7768855
- rrsG-gltW-rrlG-rrfG (promoter rrsGp, sigma32): rrsG, 16S ribosomal RNA; gltW, tRNA-Glu(UUC); rrlG, 23S ribosomal RNA; rrfG, 5S ribosomal RNA
    repressor; weak evidence (traceable author statement; gene expression analysis). PMID 15686546, 9632265
- dps (promoter dpsp2, sigma38): dps, DNA protection during starvation protein
    repressor, site atacttaatcTCGTTAATTActgggacata at 3.5 from the transcription start; confirmed evidence (a person inferred or reviewed a computer inference of sequence function based on similarity to a consensus sequence.; binding of purified proteins; gene expression analysis; chip-seq evidence used in manual assertion). PMID 18452510, 21097887
- proVWX (promoter proVp, sigma38): proV, glycine betaine ABC transporter ATP binding subunit ProV; proW, glycine betaine ABC transporter membrane subunit ProW; proX, glycine betaine ABC transporter periplasmic binding protein ProX
    repressor; strong evidence (binding of purified proteins; gene expression analysis). PMID 11673423, 33654727, 8120010
- rrsC-gltU-rrlC-rrfC (promoter rrsCp, sigma32): rrsC, 16S ribosomal RNA; gltU, tRNA-Glu(UUC); rrlC, 23S ribosomal RNA; rrfC, 5S ribosomal RNA
    repressor; weak evidence (gene expression analysis). PMID 15686546, 9632265
- rrsD-ileU-alaU-rrlD-rrfD-thrV-rrfF (promoter rrsDp, sigma32): rrsD, 16S ribosomal RNA; ileU, tRNA-Ile(GAU); alaU, tRNA-Ala(UGC); rrlD, 23S ribosomal RNA; rrfD, 5S ribosomal RNA; thrV, tRNA-Thr(GGU); rrfF, 5S ribosomal RNA
    repressor; weak evidence (gene expression analysis). PMID 15686546, 9632265
- hdeAB-yhiD (promoter hdeAp2, sigma38): hdeA, periplasmic acid stress chaperone HdeA; hdeB, periplasmic acid stress chaperone HdeB; yhiD, inner membrane protein YhiD
    repressor, site tgcagtcgatTTAATAAAAATTTCCtaattgcagt at -118.0 from the transcription start; confirmed evidence (a person inferred or reviewed a computer inference of sequence function based on similarity to a consensus sequence.; binding of purified proteins; gene expression analysis; chip-seq evidence used in manual assertion). PMID 10383761, 16204188, 8455549, 21097887
- csgDEFG (promoter csgDp3, sigma38): csgD, DNA-binding transcriptional dual regulator CsgD; csgE, curli assembly component CsgE; csgF, curli assembly component CsgF; csgG, curli secretion channel
    repressor; strong evidence (binding of purified proteins; gene expression analysis). PMID 20466769
- gadAX (promoter gadAp2, sigma38): gadA, glutamate decarboxylase A; gadX, DNA-binding transcriptional dual regulator GadX
    repressor; strong evidence (binding of purified proteins; gene expression analysis). PMID 15795232, 33654727, 11976288, 12446650
- rrsH-ileV-alaV-rrlH-rrfH (promoter rrsHp, sigma32): rrsH, 16S ribosomal RNA; ileV, tRNA-Ile(GAU); alaV, tRNA-Ala(UGC); rrlH, 23S ribosomal RNA; rrfH, 5S ribosomal RNA
    repressor; weak evidence (gene expression analysis). PMID 15686546, 9632265
- rrsB-gltT-rrlB-rrfB (promoter rrsBp, sigma32): rrsB, 16S ribosomal RNA; gltT, tRNA-Glu(UUC); rrlB, 23S ribosomal RNA; rrfB, 5S ribosomal RNA
    repressor, site actggcagttTTAGGCTGATTTGGTtgaatgttgc at -83.0 from the transcription start; strong evidence (binding of purified proteins). PMID 7512187
    repressor, site gcgcggtcagAAAATTATTTTAAATttcctcttgt at -50.0 from the transcription start; strong evidence (binding of purified proteins). PMID 7512187
    repressor, site tttcctcttgTCAGGCCGGAATAACtccctataat at -26.0 from the transcription start; strong evidence (binding of purified proteins). PMID 7512187
- asr (promoter asrp2, sigma38): asr, periplasmic chaperone Asr
    repressor; weak evidence (gene expression analysis; inferred from mutant phenotype). PMID 15313253
- hdeD (promoter hdeDp2, sigma38): hdeD, acid-resistance membrane protein
    repressor; strong evidence (binding of purified proteins; gene expression analysis). PMID 8455549
- bolA (promoter bolAp, sigma38): bolA, DNA-binding transcriptional dual regulator BolA
    repressor; weak evidence (gene expression analysis). PMID 7768855
- pdeL: pdeL, DNA-binding transcriptional regulator/c-di-GMP phosphodiesterase PdeL
    repressor; weak evidence (chip-seq evidence used in manual assertion; high-throughput expression microarray evidence; gene expression analysis). PMID 21097887, 33318048
- ddlA: ddlA, D-alanine—D-alanine ligase A
    repressor; weak evidence (gene expression analysis). PMID 33654727
- adiC: adiC, arginine:agmatine antiporter
    repressor; weak evidence (chip-seq evidence used in manual assertion; gene expression analysis; high-throughput expression microarray evidence). PMID 21097887, 33654727
- glvC: glvC, putative PTS enzyme II component GlvC
    repressor; weak evidence (gene expression analysis). PMID 33654727
- ascF: ascF, β-glucoside specific PTS enzyme IIBC component
    repressor; weak evidence (gene expression analysis). PMID 33654727
- gadB: gadB, glutamate decarboxylase B
    repressor; weak evidence (gene expression analysis). PMID 33654727
- iraP: iraP, anti-adaptor protein IraP
    repressor; weak evidence (gene expression analysis). PMID 33654727
- ascG: ascG, DNA-binding transcriptional repressor AscG
    repressor; weak evidence (gene expression analysis). PMID 33654727
- cbpA: cbpA, curved DNA-binding protein
    repressor; weak evidence (gene expression analysis). PMID 33654727
- gadC: gadC, L-glutamate:4-aminobutyrate antiporter
    repressor; weak evidence (gene expression analysis). PMID 33654727
- pagP: pagP, Lipid A palmitoyltransferase
    repressor; weak evidence (gene expression analysis). PMID 33654727
- cycA: cycA, D-serine/alanine/glycine:H+symporter
    activator, site gttctaaatgGGAACTGACTAtcccgcagga at -412.0 from the first gene; weak evidence (inferred by computational analysis; gene expression analysis). PMID 35336222
- pdeG: pdeG, putative cyclic di-GMP phosphodiesterase PdeG
    repressor; weak evidence (chip-seq evidence used in manual assertion; high-throughput expression microarray evidence). PMID 21097887
- pdeI: pdeI, cyclic di-GMP synthase PdeI
    repressor; weak evidence (chip-seq evidence used in manual assertion; high-throughput expression microarray evidence). PMID 21097887
- pdeC: pdeC, cyclic di-GMP phosphodiesterase PdeC
    repressor; weak evidence (chip-seq evidence used in manual assertion; high-throughput expression microarray evidence). PMID 21097887
- rflP: rflP, anti-FlhDC factor RflP
    repressor; weak evidence (chip-seq evidence used in manual assertion; high-throughput expression microarray evidence). PMID 21097887
- bluF: bluF, blue light- and temperature-regulated antirepressor BluF
    repressor; weak evidence (chip-seq evidence used in manual assertion; high-throughput expression microarray evidence). PMID 21097887
- dgcT: dgcT, probable diguanylate cyclase DgcT
    repressor; weak evidence (chip-seq evidence used in manual assertion; high-throughput expression microarray evidence). PMID 21097887
- pdeF: pdeF, cyclic di-GMP phosphodiesterase PdeF
    repressor; weak evidence (chip-seq evidence used in manual assertion; gene expression analysis; high-throughput expression microarray evidence). PMID 21097887
- dgcJ: dgcJ, diguanylate cyclase DgcJ
    repressor; weak evidence (chip-seq evidence used in manual assertion; high-throughput expression microarray evidence). PMID 21097887
- dgcZ: dgcZ, diguanylate cyclase DgcZ
    repressor; weak evidence (chip-seq evidence used in manual assertion; high-throughput expression microarray evidence). PMID 21097887
- ttdR: ttdR, DNA-binding transcriptional activator Dan
    repressor; weak evidence (chip-seq evidence used in manual assertion; gene expression analysis; high-throughput expression microarray evidence). PMID 21097887
- fucA: fucA, L-fuculose-phosphate aldolase
    repressor; weak evidence (chip-seq evidence used in manual assertion; gene expression analysis; high-throughput expression microarray evidence). PMID 21097887
- oxc: oxc, oxalyl-CoA decarboxylase
    repressor; weak evidence (chip-seq evidence used in manual assertion; gene expression analysis; high-throughput expression microarray evidence). PMID 21097887
- hprR: hprR, DNA-binding transcriptional dual regulator HprR
    repressor; weak evidence (chip-seq evidence used in manual assertion; gene expression analysis; high-throughput expression microarray evidence). PMID 21097887
- dosC: dosC, diguanylate cyclase DosC
    repressor; weak evidence (chip-seq evidence used in manual assertion; high-throughput expression microarray evidence). PMID 21097887
- cdgI: cdgI, putative c-di-GMP binding protein CdgI
    repressor; weak evidence (chip-seq evidence used in manual assertion; high-throughput expression microarray evidence). PMID 21097887
- ydcC: ydcC, H repeat-associated putative transposase YdcC
    repressor; weak evidence (chip-seq evidence used in manual assertion; gene expression analysis; high-throughput expression microarray evidence). PMID 21097887
- yehDCBA: yehD, putative fimbrial protein YehD; yehC, putative fimbrial chaperone YehC; yehB, putative fimbrial usher protein YehB; yehA, putative fimbrial adhesin YehA
    repressor; unrated evidence (beta-galactosidase reporter gene assay evidence). PMID 20345943
- yadC: yadC, fimbrial tip-adhesin YadC
    repressor; unrated evidence (beta-galactosidase reporter gene assay evidence). PMID 20345943
- yfcV: yfcV, putative fimbrial protein YfcV
    repressor; unrated evidence (beta-galactosidase reporter gene assay evidence). PMID 20345943
- ybgD: ybgD, putative fimbrial protein YbgD
    repressor; unrated evidence (beta-galactosidase reporter gene assay evidence). PMID 20345943
- yraH: yraH, putative fimbrial protein YraH
    repressor; unrated evidence (beta-galactosidase reporter gene assay evidence). PMID 20345943
- sfmA: sfmA, putative fimbrial protein SfmA
    repressor; unrated evidence (beta-galactosidase reporter gene assay evidence). PMID 20345943
- elfA: elfA, putative laminin-binding fimbrial subunit
    repressor; unrated evidence (beta-galactosidase reporter gene assay evidence). PMID 20345943
- ilvIH (promoter ilvIHp1, sigma70): ilvI, acetolactate synthase / acetohydroxybutanoate synthase, catalytic subunit; ilvH, acetolactate synthase / acetohydroxybutanoate synthase, regulatory subunit
    repressor; weak evidence (gene expression analysis). PMID 8152423
- nirBDC-cysG (promoter nirBp, sigma70): nirB, nitrite reductase (NADH) large subunit; nirD, nitrite reductase (NADH) small subunit; nirC, nitrite transporter NirC; cysG, siroheme synthase
    repressor; strong evidence (binding of purified proteins; gene expression analysis). PMID 10972841, 15225315
- hchA (promoter hchAp1, sigma70): hchA, protein/nucleic acid deglycase 1
    repressor; strong evidence (binding of purified proteins; gene expression analysis). PMID 16796689
- relA-mazEF (promoter relAp2, sigma70): relA, GDP/GTP pyrophosphokinase; mazE, antitoxin of the MazF-MazE toxin-antitoxin system MazE; mazF, endoribonuclease toxin MazF
    activator; weak evidence (gene expression analysis). PMID 17159291
- galE (promoter galEp1, sigma70): galE, UDP-glucose 4-epimerase
    repressor, site aaacgattccACTAATTTATTCCATgtcacacttt at -47.0 from the transcription start; strong evidence (binding of purified proteins). PMID 2160266
    repressor, site ctaatttattCCATGTCACACTTTTcgcatctttg at -36.0 from the transcription start; strong evidence (binding of purified proteins). PMID 2160266
    repressor, site cacttttcgcATCTTTGTTATGCTAtggttatttc at -18.0 from the transcription start; strong evidence (binding of purified proteins). PMID 2160266
    repressor, site gttatgctatGGTTATTTCATACCAtaagcctaat at -2.0 from the transcription start; strong evidence (binding of purified proteins). PMID 2160266
- lacZYA (promoter lacZp1, sigma70): lacZ, β-galactosidase; lacY, lactose permease; lacA, galactoside O-acetyltransferase
    repressor, site gcgcaacgcaATTAATGTGAGTTAGctcactcatt at -67.0 from the transcription start; strong evidence (binding of purified proteins). PMID 2160266, 6379600
    repressor, site aatgtgagttAGCTCACTCATTAGGcaccccaggc at -54.0 from the transcription start; strong evidence (binding of purified proteins). PMID 2160266, 6379600
    repressor, site ggcaccccagGCTTTACACTTTATGcttccggctc at -31.0 from the transcription start; strong evidence (binding of purified proteins). PMID 2160266, 6379600
    repressor, site ttccggctcgTATGTTGTGTGGAATtgtgagcgga at -5.0 from the transcription start; strong evidence (binding of purified proteins). PMID 2160266, 6379600
    repressor, site tatgttgtgtGGAATTGTGAGCGGAtaacaatttc at 6.0 from the transcription start; strong evidence (binding of purified proteins). PMID 2160266, 6379600
    repressor, site gagcggataaCAATTTCACACAGGAaacagctatg at 24.0 from the transcription start; strong evidence (binding of purified proteins). PMID 2160266, 6379600

Regulon: H-NS regulon
The H-NS protein, for "Histone-like nucleoid structuring protein," is a nucleoid-associated multifunctional protein that is capable of condensing |CITS: | and supercoiling DNA |CITS: |. It is a global transcriptional silencer of genes with high AT content |CITS: |, regulates 5% of all Escherichia coli genes |CITS: |, and plays a key role in global chromosome organization in bacteria |CITS: |. This protein acts as a pleiotropic transcriptional factor with a strong preference for horizontally acquired genes among the 250 loci to which it binds |CITS: |. H-NS functions almost exclusively as a transcriptional repressor, although there is no clear evidence that this regulator is an activator. Currently, no inducer for this regulator has been reported in the literature, although Reush et al. proposed that this regulator can form a complex with a short chain of polyhydroxybutyrate |CITS: |. Additional genes might be identified by high-throughput analysis |CITS: |. H-NS suppresses transcription initiation at many intragenic sites as well as transcription of non-coding RNAs genome-wide |CITS: |, such as antisense RNAs located in regions enriched with RNA polymerase-binding RNA aptamers (RAPs) |CITS: |. H-NS plays an important role in the regulation of many genes in response to environmental changes and adaptation to stress; therefore, it is capable of controlling its own synthesis |CITS: |.
Encoded by: hns
Also called: Irk; MsyA; PilG; TopS; TopX; VirR; Drs; Drc; Cur; Hns; FimG; DrdX; BglY; HnsA; DNA-binding protein HLP-II (HU, BH2, HD, NS); OsmZ; H-NS
Active forms: H-NS
Inactive forms: H-NS-2-C-methyl-D-erythritol-2,4-cyclodiphosphate
Effectors that inactivate it: 2-C-methyl-D-erythritol-2,4-cyclodiphosphate
